Preputial epithelial morphogenesis, disrupted leads to Male preputial separation, failed/delayed
Key event relationship 3708, AOP-Wiki
Upstream event: Preputial epithelial morphogenesis, disrupted
Downstream event: Male preputial separation, failed/delayed

Taxa (evidence): Rattus norvegicus (high), Mus musculus (high), Homo sapiens (moderate), rodentia (moderate)
Life stages: Juvenile (high), 3 to < 6 years (high), 6 to < 11 years (high)
Sex: Male (high)

Part of:
- Androgen receptor antagonism leads to delayed preputial separation via reduced fibroblast growth factor in genital-tubercle tissues (AOP 619)

Description:
Preputial separation (PPS) is the postnatal detachment of the prepuce from the glans penis that enables foreskin retraction and is routinely scored as a pubertal endpoint in rats (U.S. EPA, 2011). Proper PPS depends on androgen‑regulated preputial epithelial morphogenesis, specifically, terminal keratinocyte differentiation and cornification of the preputial lamina, and formation of a cleavage plane that canalizes the lamina into two epithelial surfaces (inner preputial lining and glans epithelium) (Yoshimura et al., 2004; Yoshimura et al., 2005; Mahawong et al., 2014; Cunha et al., 2021). The upstream KE (preputial epithelial morphogenesis, disrupted) encompasses failures in keratinocyte differentiation/cornification and cleavage/canalization; in mice, reduced expression of cornification markers such as keratin 10 and loricrin is observed when canalization is abnormal and penile–preputial tethers persist (Cunha et al., 2021; Mahawong et al., 2014). The downstream KE is failed or delayed PPS, operationalized in rats as a postponement of the age at complete separation or persistence of epithelial attachments (U.S. EPA, 2011; Monosson et al., 1999; Blystone et al., 2009).
Mechanistically, insufficient androgen receptor signaling or impaired 5α‑reductase–dependent androgen activation during the period of preputial morphogenesis reduces epithelial cornification and canalization, compromising the formation of the physical cleavage plane required for timely separation (Wilson, 1993; Clark et al., 1993; Kelce & Wilson, 1997). Prenatal/perinatal disruptions that alter glans/prepuce epithelial patterning (e.g., ventral clefting/hypospadias) can preclude complete separation later in development, resulting in permanent failure of PPS (Yoshimura et al., 2004; Yoshimura et al., 2005). Thus, disruption of preputial epithelial morphogenesis causally leads to delayed or failed PPS through loss of the cornified, canalized lamina that is prerequisite for separation (Yoshimura et al., 2004; Yoshimura et al., 2005; Mahawong et al., 2014; Cunha et al., 2021; U.S. EPA, 2011).

Evidence collection:
Evidence for this KER was assembled through a combination of expert knowledge and AI-assisted literature search and synthesis. Specifically, a combination of Claude (Anthropic) using Sonnet 4.6, and EPA AI, using GPT5, was used to identify, retrieve, and summarize relevant primary and secondary literature, and to draft the initial content of this KER page. All citations generated through this process were subsequently reviewed and verified by the KER author against primary sources and DOI resolution checks, prior to inclusion. Users of this KER are advised that AI-assisted evidence assembly may introduce selection bias or gaps in coverage that differ from a fully systematic human-conducted review, and independent verification of the evidence base is encouraged. A copy of the initial prompt is attached to AOP619.
A review of primary experimental literature using the following databases and search strategies was employed:
PubMed and Google Scholar using the following terms and combinations: "preputial separation," "preputial lamina," "balano-preputial separation," "cornification prepuce," "androgen receptor penile development," "preputial morphogenesis," "flutamide preputial separation rat," "vinclozolin preputial separation," "preputial separation puberty male rat," "keratin 10 loricrin preputial lamina."
Searches were conducted in June 2026 with no formal date restriction. The OECD TG 443 and associated guidance documents were consulted for regulatory context. Study screening prioritized original experimental studies in rodents (rat and mouse) with defined endpoint measurements of PPS timing or histopathological characterization of the preputial lamina. Reviews were used to contextualize findings but claims are traced to primary data.

Biological plausibility:
Structure and timing
The preputial lamina is a stratified ectodermal epithelial sheet linking the glans to the prepuce at birth. Around puberty, terminal differentiation/cornification and formation of a cleavage plane canalize this lamina into two epithelial surfaces (inner preputial lining and glans/penile surface), creating the preputial space and enabling detachment/retraction. In rats, histology shows progressive postnatal cornification from tip-to-base and dorsal-to-ventral across the glans; once cornification reaches the base, the double-layered epithelium separates and sexual maturity is achieved (Yoshimura et al., 2004). In mice, the external preputial lamina canalizes at about PND 25–30 (CD‑1; slightly later in C57BL/6) through an androgen-regulated cornification program, and abnormal canalization yields persistent penile–preputial tethers (Mahawong et al., 2014; Cunha et al., 2021).
Mechanistic chain
Reduced AR signaling (e.g., AR antagonism or reduced DHT from 5α‑reductase inhibition) diminishes epithelial cornification and compromises cleavage-plane formation/canalization, leaving the prepuce–glans adhesion intact; PPS is thereby delayed until morphogenesis proceeds or fails if prenatal/perinatal malformations remove the epithelial substrate needed for separation (Clark et al., 1993; Yoshimura et al., 2004). In rats exposed in utero to antiandrogens, ventral defects (e.g., cleft phallus/hypospadias) are associated with lack of a ventral epithelial layer; separation proceeds dorsally, but ventral separation fails and the day of PPS cannot be determined (Yoshimura et al., 2004).

Empirical evidence:
Species/Model | Perturbation | Upstream KE: disrupted preputial epithelial morphogenesis | Downstream KE: PPS failed/delayed | Notes/Citations
Rat (Sprague–Dawley) | Prenatal flutamide GD14–17 or GD18–21 | Ventral epithelial deficit/cleft phallus; lack of ventral epithelial layer; cornification proceeds dorsally but ventrally absent epithelium prevents cleavage/canalization | Complete separation not observed; day of puberty undetermined in affected males (ventral part does not separate) | Histology shows cornification from tip to base and dorsal to ventral in controls; prenatal antiandrogen creates ventral epithelial absence so PPS cannot complete (Yoshimura et al., 2004)
Rat (Sprague–Dawley) | Prenatal flutamide or vinclozolin; postnatal flutamide/vinclozolin/estrogens | Structural malformations (cleft phallus; hypoplastic prepuce) after prenatal antiandrogen; neonatal estrogens perturb epithelial development | Prenatal antiandrogen: complete separation does not occur, so PPS cannot be assigned; postnatal antiandrogen/estrogen: significant PPS delay; some neonatal estrogen groups show incomplete PPS at PND 56 | Integrates developmental histology and PPS outcomes: prenatal malformations preclude PPS; postnatal exposures delay PPS without gross malformation (Yoshimura et al., 2005)
Mouse (CD‑1; AR pathway genetics) | AR pathway manipulation (AR‑C vs AR‑C/NC vs AR‑NC) | Canalization requires cornification; AR‑C sufficient; AR‑C/NC males show reduced keratin‑10 and absent loricrin in penile epithelium; partial canalization; persistent epithelial tethers | Functional failure of separation evidenced by penile–preputial tethering; restricted penile extrusion | Direct upstream–downstream linkage in mice: abnormal canalization and reduced cornification markers associate with tethering that functionally prevents separation (Cunha et al., 2021)
Mouse (CD‑1, C57BL/6) | Neonatal diethylstilbestrol (DES) | Persistence of ventral gap in the preputial lamina (failure of ventral epithelial fusion/delamination) leading to persistent mesenchymal confluence between penis and prepuce | Ventral penile–preputial tether in adulthood (failure of separation ventrally) | Developmental description links ventral gap persistence to adult tethering; DES perturbs normal closure/canalization of the lamina (Mahawong et al., 2014)
Rat (Sprague–Dawley; mechanistic synthesis) | Prenatal flutamide | Impaired ventral epithelial–epithelial fusion of the external preputial lamina (U‑shaped lamina; broad stromal confluence) | Extensive ventral tethering of the penis in adulthood (functional failure of separation) | Developmental fusion defect described as the morphogenetic basis for tethering after prenatal antiandrogen exposure in rats (Sinclair et al., 2016).
Rat (Sprague–Dawley) | Finasteride (5α‑reductase inhibitor), GD15 to PD21; and window studies | Inference: delay in cornification of the balano‑preputial membrane proposed as basis for delayed separation; prenatal windows cause malformations (hypospadias, cleft prepuce) | Five‑day delay in PPS in non‑hypospadiac males at 3 mg/kg/day; prenatal GD16–17 window produces cleft prepuce/hypospadias that preclude PPS | Provides dose/time windows and explicitly links delayed PPS to delayed cornification as a prerequisite and shows permanent failure when prenatal morphogenesis is disrupted (Clark et al., 1993)

Uncertainties and inconsistencies:
Confounding by growth/weight
Body weight and general developmental delay can shift PPS timing independently of androgen-specific mechanisms; analyses that adjust for age–weight and concurrent evaluation of other androgen-dependent endpoints (e.g., accessory sex organ weights, AGD) are needed to strengthen causal inference (Melching‑Kollmuss et al., 2017; U.S. EPA, 2011).
Histology gaps
Many PPS delay studies do not co-measure preputial lamina histology or cornification markers. As a result, the upstream KE (disrupted epithelial morphogenesis) is often inferred from the downstream endpoint (age at PPS) rather than demonstrated directly in the same animals (U.S. EPA, 2011; Monosson et al., 1999; Blystone et al., 2009).
Failure versus delay
Prenatal organogenesis‑window exposures can yield permanent PPS failure due to structural epithelial deficits (e.g., ventral clefting/hypospadias), whereas peripubertal exposures more commonly cause delay without gross malformation (Yoshimura et al., 2004; Yoshimura et al., 2005; Gray et al., 1994; McIntyre et al., 2001).
Quantitative threshold
The degree of impairment in upstream cornification/canalization required to produce a defined magnitude of PPS delay or permanent failure has not been quantified with histomorphometric or biomarker-based response–response data in rats; most mechanistic quantification to date is qualitative or based on mouse models (Yoshimura et al., 2004; Yoshimura et al., 2005; Mahawong et al., 2014; Cunha et al., 2021).
Species and strain differences
Anatomy and timing differ between rats and mice (e.g., mouse external preputial lamina canalizes ~PND 25–30 in CD‑1 and later in C57BL/6; rat PPS typically occurs later), and rodent PPS is not directly comparable to gradual human foreskin retractability. Translation is plausible based on shared epithelial remodeling but is not isomorphic across species (Mahawong et al., 2014; Yoshimura et al., 2005; Gairdner, 1949; Oster, 1968).

Known modulating factors:
Modulating Factor (MF) | MF Specification | Effect(s) on the KER | Reference(s)
Gestational vs. postnatal timing of exposure | Sensitivity is greatest during the organogenesis/programming window; peripubertal exposures primarily affect maturation of existing structures. | Gestational antiandrogen exposure produces structural deficits (e.g., ventral clefting/hypospadias) that preclude complete separation (permanent failure), whereas peripubertal antiandrogen exposure more commonly causes a delay without gross malformation. | (Gray et al., 1994; McIntyre et al., 2001; Yoshimura et al., 2004; Yoshimura et al., 2005; Wolf et al., 2000)
Growth and nutritional/metabolic status | Body weight and general growth retardation can shift PPS timing independently of androgen-specific mechanisms; guidance recommends age–weight analyses with concurrent androgen-dependent organ endpoints. | May delay PPS through nonspecific developmental slowing; interpretation of PPS delays should adjust for body weight/growth to distinguish endocrine-specific effects. | (U.S. EPA, 2011; Melching‑Kollmuss et al., 2017)
Estrogen/androgen receptor signaling balance | In mice, the AR–ER balance modulates epithelial canalization of the external preputial lamina; aromatase/ERα perturbations alter delamination timing. Direct rat PPS data are limited. | Estrogenic signaling can shift the timing/extent of canalization (upstream KE), thereby modulating risk of delayed/failed PPS; species differences apply. | (Cunha et al., 2021; Cripps et al., 2019; Blaschko et al., 2013)
Genetic background (strain) | Baseline timing of preputial canalization/PPS varies by strain (e.g., CD‑1 vs. C57BL/6 in mice), and guideline materials note variability. | Shifts the sensitive window for detecting PPS delay/failure and may influence magnitude of effects. | (Mahawong et al., 2014; U.S. EPA, 2011)

Response-response relationship:
Although dose and mixture based relationships robustly quantify changes in the downstream KE (age at PPS), there is currently no validated histomorphometric model in rats that maps the magnitude of upstream epithelial changes (e.g., keratin 10/loricrin expression or canalization indices) to the number of days of PPS delay. Simlalry, mechanistic mouse studies link reduced cornification markers and partial canalization to persistent penile–preputial tethers, but these have not yet been translated into quantitative predictors of PPS timing in rats (Mahawong et al., 2014; Cunha et al., 2021).

Time scale:
Normal timing (rat)
In regulatory assays, PPS is scored daily starting around PND 30, with complete separation typically occurring during the PND 40–50 window depending on strain and laboratory conditions (U.S. EPA, 2011). Upstream epithelial cornification in rats spreads across the glans postnatally before PPS, progressing from tip to base and dorsal to ventral during approximately PND 22–42 (Yoshimura et al., 2004).
Normal timing (mouse)
Canalization of the external preputial lamina occurs around PND 25–30 in CD‑1 males (slightly later in C57BL/6); disruption manifests as persistent penile–preputial tethers (Mahawong et al., 2014; Cunha et al., 2021).
Developmental logic
The downstream KE (PPS) lags the upstream epithelial events by design: laminar cornification and cleavage/canalization must proceed to completion to form the preputial space before separation can occur (Yoshimura et al., 2004; Mahawong et al., 2014).

Taxonomic applicability:
Taxonomic Applicability
In rats, the downstream KE (age at preputial separation, PPS) is a well-established, routinely measured pubertal endpoint in standardized regulatory assays, providing strong empirical support for applicability in this species (U.S. EPA, 2011). In mice, the upstream KE (preputial epithelial morphogenesis) is well supported by developmental histology and genetics showing androgen‑dependent cornification and canalization of the external preputial lamina around puberty; disruption yields persistent penile–preputial tethers and failed separation (Mahawong et al., 2014; Cunha et al., 2021). Extension to other prepuce‑bearing rodents is plausable as the key morphogenetic mechanism, epithelial cornification/desquamation leading to canalization of the preputial lamina and formation of the preputial space, is a conserved epithelial process across rodents with a prepuce. Although PPS as a toxicology endpoint is not scored in humans, the underlying biology is consistent, newborn boys have fused prepuce–glans epithelia that separate postnatally via desquamation/keratinization, with retractability increasing through childhood (Gairdner, 1949; Oster, 1968).
Sex Applicability
Preputial development is a male-specific process with no female analog in this context. The upstream KE (preputial epithelial morphogenesis leading to canalization of the male external preputial lamina) and downstream KE (PPS) are male‑specific developmental processes
Lifestage Applicability
The KER is most applicable during the peripubertal/juvenile window when preputial epithelial canalization and PPS normally occur and are measured. In rats, the OCSPP 890.1500 male pubertal assay scores PPS by daily examination beginning around PND 30, with age at complete PPS as the endpoint (U.S. EPA, 2011). In mice, canalization of the external preputial lamina occurs around puberty (e.g., CD‑1 ~PND 25–30; slightly later in C57BL/6), and disrupted epithelial morphogenesis at this time yields persistent penile–preputial tethers and failed separation (Mahawong et al., 2014; Cunha et al., 2021). Human prepuce–glans separation progresses postnatally through childhood via desquamation/keratinization, with retractability increasing from infancy into school age; therefore, this lifestage was reflected in the controlled vocabulary terms, “3 to < 6 years” and “6 to < 11 years” (Gairdner, 1949; Oster, 1968).

References:
Blaschko, S. D., Mahawong, P., Ferretti, M., Cunha, T. J., Sinclair, A., Wang, H., Schlomer, B. J., Risbridger, G., Baskin, L. S., & Cunha, G. R. (2013). Analysis of the effect of estrogen/androgen perturbation on penile development in transgenic and diethylstilbestrol-treated mice. The Anatomical Record, 296(7), 1127–1141.
Blystone, C. R., Lambright, C. S., Cardon, M. C., Furr, J., Rider, C. V., Hartig, P. C., Wilson, V. S., & Gray, L. E., Jr. (2009). Cumulative and antagonistic effects of a mixture of the antiandrogens vinclozolin and iprodione in the pubertal male rat. Toxicological Sciences, 111(1), 179–188. https://doi.org/10.1093/toxsci/kfp137
Clark, R. L., Anderson, C. A., Prahalada, S., Robertson, R. T., Lochry, E. A., Leonard, Y. M., Stevens, J. L., & Hoberman, A. M. (1993). Critical developmental periods for effects on male rat genitalia induced by finasteride, a 5α‑reductase inhibitor. Toxicology and Applied Pharmacology, 119(1), 34–40.
Cripps, S. M., Mattiske, D. M., Black, J., Risbridger, G., Govers, L., Phillips, T., & Pask, A. J. (2019). A loss of estrogen signaling in the aromatase‑deficient mouse penis results in mild hypospadias. Differentiation, 109, 42–52.
Cunha, G. R., Cao, M., Derpinghaus, A., Baskin, L. S., Cooke, P., & Walker, W. (2021). Cornification and classical versus nonclassical androgen receptor signaling in mouse penile/preputial development. Differentiation, 121, 1–12. https://doi.org/10.1016/j.diff.2021.08.002
Gairdner, D. (1949). The fate of the foreskin: A study of circumcision. British Medical Journal, 2(4642), 1433–1437. https://doi.org/10.1136/bmj.2.4642.1433
Gray, L. E., Jr., Ostby, J. S., & Kelce, W. R. (1994). Developmental effects of an environmental antiandrogen: The fungicide vinclozolin alters sex differentiation of the male rat. Toxicology and Applied Pharmacology, 129(1), 46–52.
Hughes, I. A., & Acerini, C. L. (2008). Factors controlling testis descent. European Journal of Endocrinology, 159(Suppl 1), S75–S82.
Kelce, W. R., & Wilson, E. M. (1997). Environmental antiandrogens: Developmental effects, molecular mechanisms, and clinical implications. Journal of Molecular Medicine, 75(3), 198–207. https://doi.org/10.1007/s001090050104
Kim, K. S., Liu, W., Cunha, G. R., Russell, D. W., Huang, H., Shapiro, E., & Baskin, L. S. (2002). Expression of the androgen receptor and 5α‑reductase type 2 in the developing human fetal penis and urethra. Cell and Tissue Research, 307(2), 145–153.
Mahawong, P., Li, M., & Baskin, L. S. (2014). Canalization of the external preputial lamina during mouse penile development. Differentiation, 87(5), 181–190.
McIntyre, B. S., Barlow, N. J., & Foster, P. M. D. (2001). Androgen‑mediated development in male rat offspring exposed to flutamide in utero: Permanence and correlation of early postnatal changes in anogenital distance and nipple retention with malformations in androgen‑dependent tissues. Toxicological Sciences, 62(2), 236–249. https://doi.org/10.1093/toxsci/62.2.236
Melching‑Kollmuss, S., Fussell, K. C., Schneider, S., Buesen, R., Groeters, S., Strauss, V., & van Ravenzwaay, B. (2016). Comparing effect levels of regulatory studies with endpoints derived in targeted anti‑androgenic studies: Example prochloraz. Archives of Toxicology, 90(12), 3051–3073. https://doi.org/10.1007/s00204-016-1678-y
Monosson, E., Kelce, W. R., Lambright, C., Ostby, J., & Gray, L. E., Jr. (1999). Peripubertal exposure to the antiandrogenic fungicide, vinclozolin, delays puberty, inhibits the development of androgen‑dependent tissues, and alters androgen receptor function in the male rat. Toxicology and Industrial Health, 15(1–2), 65–79.
OECD. (2012). Test No. 443: Extended One‑Generation Reproductive Toxicity Study. OECD Guidelines for the Testing of Chemicals, Section 4. Paris: OECD Publishing.
Oster, J. (1968). Further fate of the foreskin: Incidence of preputial adhesions, phimosis, and smegma among Danish schoolboys. Archives of Disease in Childhood, 43(228), 200–203. https://doi.org/10.1136/adc.43.228.200
Quigley, C. A., De Bellis, A., Marschke, K. B., el‑Awady, M. K., Wilson, E. M., & French, F. S. (1995). Androgen receptor defects: Historical, clinical, and molecular perspectives. Endocrine Reviews, 16(3), 271–321. https://doi.org/10.1210/edrv-16-3-271
Schneider, S., Fussell, K. C., Melching‑Kollmuss, S., Buesen, R., Gröters, S., Strauss, V., Jiang, X., & van Ravenzwaay, B. (2017). Investigations on the dose–response relationship of combined exposure to low doses of three anti‑androgens in Wistar rats. Archives of Toxicology, 91(8), 3961–3989. https://doi.org/10.1007/s00204-017-2053-3
U.S. Environmental Protection Agency (U.S. EPA). (2011). OCSPP 890.1500: Pubertal development and thyroid function in intact juvenile/peripubertal male rats (Standard Evaluation Procedure). Endocrine Disruptor Screening Program, Office of Chemical Safety and Pollution Prevention.
Wilson, J. D., Griffin, J. E., & Russell, D. W. (1993). Steroid 5α‑reductase 2 deficiency. Endocrine Reviews, 14(5), 577–593. https://doi.org/10.1210/edrv-14-5-577
Wilson, V. S., Lambright, C., Furr, J., Ostby, J., Wood, C., Held, G., & Gray, L. E., Jr. (2004). Phthalate ester‑induced gubernacular lesions are associated with reduced Insl3 gene expression in the fetal rat testis. Toxicology Letters, 146(3), 207–215.
Wolf, C. J., LeBlanc, G. A., Ostby, J. S., & Gray, L. E., Jr. (2000). Characterization of the period of sensitivity of fetal male sexual development to vinclozolin. Toxicological Sciences, 55(1), 152–161. https://doi.org/10.1093/toxsci/55.1.152
Yoshimura, S., Yamaguchi, H., Konno, K., Ohsawa, N., Noguchi, S., & Chisaka, A. (2004). Hypospadias and incomplete preputial separation in male rats induced by prenatal exposure to an anti‑androgen, flutamide. Journal of Toxicologic Pathology, 17(2), 113–118.
Yoshimura, S., Yamaguchi, H., Konno, K., Ohsawa, N., Noguchi, S., & Chisaka, A. (2005). Observation of preputial separation is a useful tool for evaluating endocrine active chemicals. Journal of Toxicologic Pathology, 18(3), 141–157.